ephb2a (ZFIN:ZDB-GENE-070713-2)
GO-CAM causal activity model. Organism: Danio rerio.

Annotated activities:
- ephb2a acts causally upstream of or within ephrin receptor signaling pathway [PMID 24837431]
- ephb2a acts causally upstream of or within convergent extension [PMID 17412835]
- ephb2a acts causally upstream of or within blood vessel development [PMID 24837431]